Organism: Homo sapiens

Regulation collected from pathway and interaction resources:
1. SELP (P-selectin) activates [this gene product] [CellPhoneDB, DIP, HINT, HPMR, HPRD, InnateDB, IntAct, KEGG, Lit-BM-17, SPIKE, Wang; PMID 19118202, 11081633, 26627825, 9129046, 10713099, 17064811, 9128259, 17145710]
2. SELE (E-selectin) acts on [this gene product] [CellPhoneDB, HPRD; PMID 8621728, 9128259]
3. VCAN (Versican core protein) acts on [this gene product] [Cellinker, HPRD, InnateDB; PMID 16045811, 15522894]
4. BACE1 (Beta-secretase 1) activates [this gene product] [HPRD, Wang; PMID 14507929]
5. SELL (L-selectin) acts on [this gene product] [CellPhoneDB, HPRD; PMID 10725346]
6. SYK (Tyrosine-protein kinase SYK) acts on [this gene product] [HPRD, InnateDB, PhosphoPoint; PMID 12387735]
7. AR (Androgen receptor) regulates transcription of [this gene product] [HTRIdb; PMID 20610535]
8. FOXP3 (Forkhead box protein P3) regulates transcription of [this gene product] [HTRIdb; PMID 20554955]
9. STAT6 (Signal transducer and activator of transcription 6) regulates transcription of [this gene product] [PAZAR; PMID 21828071]
10. Binding partners, no direction known: MSN [HINT, HPRD, InnateDB; PMID 10733515, 12115638, 12387735]; TPST1 [HPRD, SPIKE; PMID 17558413, 16189514]

Intercellular roles and location: adhesion, cell adhesion, cell surface, cell surface ligand, extracellular, intracellular, matrix adhesion, plasma membrane, plasma membrane transmembrane, transmembrane, transmembrane predicted

Target: SELPLG
Identifier: Q14242
Protein name: P-selectin glycoprotein ligand 1